# SCO4228 regulon

Organism: Streptomyces coelicolor A3(2)
Source: Abasy Atlas

Activated targets (1):
- actII-4 (SCO5085), actinorhodin cluster activator protein: weak evidence

Repressed targets (4):
- SCO1565, glycerophosphoryl diester phosphodiesterase: weak evidence
- SCO4229, sensor kinase: weak evidence
- SCO4142, phosphate-binding protein precursor: weak evidence
- redD (SCO5877), transcriptional regulator RedD: weak evidence
